Reaction: Lysophosphatidylcholine (homo sapiens) + H2O = sn-glycerol 3-phosphocholine + Rtotal c
Not balanced or not checked.

The same reaction in each source database:
- BiGG: Sn-Glycero-3-phosphocholine + H+ + Rtotal c = H2O H2O + Lysophosphatidylcholine (homo sapiens)

Names: Lysophospholipase

Source identifiers: BiGG LPASE
MetaNetX MNXR138547
